nucleoside diphosphate phosphatase
Rhea reaction RHEA:64876

Enzyme classification: EC 3.6.1.6, nucleoside diphosphate phosphatase
Equation: UDP + H2O = UMP + phosphate + H(+)
Left side:
- UDP [UDP(3−)]: CHEBI:58223; formula C9H11N2O12P2, charge -3; SMILES O=c1ccn([C@@H]2O[C@H](COP(=O)([O-])OP(=O)([O-])[O-])[C@@H](O)[C@H]2O)c(=O)[nH]1
- H2O [water]: CHEBI:15377; formula H2O, charge 0; SMILES O
Right side:
- UMP [uridine 5'-monophosphate(2−)]: CHEBI:57865; formula C9H11N2O9P, charge -2; SMILES O=c1ccn([C@@H]2O[C@H](COP(=O)([O-])[O-])[C@@H](O)[C@H]2O)c(=O)[nH]1
- phosphate [hydrogenphosphate]: CHEBI:43474; formula HO4P, charge -2; SMILES O=P([O-])([O-])O
- H(+) [hydron]: CHEBI:15378; formula H, charge 1; SMILES [H+]
Reaction SMILES (left to right): O=C1C=CN([C@@H]2O[C@H](COP(=O)([O-])OP(=O)([O-])[O-])[C@@H](O)[C@H]2O)C(=O)N1.[H]O[H]>>O=C1C=CN([C@@H]2O[C@H](COP(=O)([O-])[O-])[C@@H](O)[C@H]2O)C(=O)N1.O=P([O-])([O-])O.[H+]
Status: approved, chemically balanced.
Gene Ontology function: GO:0045134 UDP phosphatase activity
Cross-references: MetaCyc RXN-12197; KEGG R00155
Comment: Possibly: RHEA:64876 part of RHEA:64896 (PMID:15576788)
Specific form of: a ribonucleoside 5'-diphosphate + H2O = a ribonucleoside 5'-phosphate + phosphate + H(+) (RHEA:36799)

Enzymes curated in Swiss-Prot (32 proteins, 9 organisms):
- Homo sapiens (Human): ENTPD6, Ectonucleoside triphosphate diphosphohydrolase 6 (O75354; experimental; PMID:10948193, PMID:14529283); ENTPD3, Ectonucleoside triphosphate diphosphohydrolase 3 (O75355; physiological direction left-to-right; experimental; PMID:10231536, PMID:11300774); ENTPD5, Nucleoside diphosphate phosphatase ENTPD5 (O75356; physiological direction left-to-right; experimental; PMID:15698960); ENTPD1, Ectonucleoside triphosphate diphosphohydrolase 1 (P49961; physiological direction left-to-right; by similarity); ENTPD8, Ectonucleoside triphosphate diphosphohydrolase 8 (Q5MY95; physiological direction left-to-right; experimental; PMID:17095758); CANT1, Soluble calcium-activated nucleotidase 1 (Q8WVQ1; experimental; PMID:12234496, PMID:15248776); ENTPD4, Ectonucleoside triphosphate diphosphohydrolase 4 (Q9Y227; physiological direction left-to-right; experimental; PMID:10858452, PMID:9556635); ENTPD2, Ectonucleoside triphosphate diphosphohydrolase 2 (Q9Y5L3; physiological direction left-to-right; experimental; PMID:10510450)
- Mus musculus (Mouse): Entpd2, Ectonucleoside triphosphate diphosphohydrolase 2 (O55026; physiological direction left-to-right; experimental; PMID:18404504); Entpd1, Ectonucleoside triphosphate diphosphohydrolase 1 (P55772; physiological direction left-to-right; by similarity); Entpd6, Ectonucleoside triphosphate diphosphohydrolase 6 (Q3U0P5; by similarity); Entpd3, Ectonucleoside triphosphate diphosphohydrolase 3 (Q8BFW6; physiological direction left-to-right; experimental; PMID:15130768); Entpd8, Ectonucleoside triphosphate diphosphohydrolase 8 (Q8K0L2; physiological direction left-to-right; experimental; PMID:15122917); Cant1, Soluble calcium-activated nucleotidase 1 (Q8VCF1; by similarity); Entpd4, Ectonucleoside triphosphate diphosphohydrolase 4 (Q9DBT4; physiological direction left-to-right; by similarity); Entpd5, Ectonucleoside triphosphate diphosphohydrolase 5 (Q9WUZ9; physiological direction left-to-right; experimental; PMID:10369669, PMID:21074248)
- Rattus norvegicus (Rat): Entpd2, Ectonucleoside triphosphate diphosphohydrolase 2 (O35795; physiological direction left-to-right; experimental; PMID:10231370, PMID:15362980, PMID:23830739); Entpd1, Ectonucleoside triphosphate diphosphohydrolase 1 (P97687; physiological direction left-to-right; experimental; PMID:22100451); Entpd8, Ectonucleoside triphosphate diphosphohydrolase 8 (Q5DRK1; physiological direction left-to-right; by similarity); Entpd5, Ectonucleoside triphosphate diphosphohydrolase 5 (Q6P6S9; physiological direction left-to-right; by similarity); Cant1, Soluble calcium-activated nucleotidase 1 (Q8K4Y7; experimental; PMID:12167635); Entpd6, Ectonucleoside triphosphate diphosphohydrolase 6 (Q9ER31; experimental; PMID:11042118)
- Staphylococcus aureus (strain NCTC 8325 / PS 47): SAOUHSC_02004, Nucleoside triphosphate/diphosphate phosphatase (Q2G2M8; experimental; PMID:27422825)
- Ailuropoda melanoleuca (Giant panda): ENTPD5, Ectonucleoside triphosphate diphosphohydrolase 5 (D2GZV9; physiological direction left-to-right; by similarity)
- Bos taurus (Bovine): ENTPD8, Ectonucleoside triphosphate diphosphohydrolase 8 (A0JND9; physiological direction left-to-right; by similarity); ENTPD5, Ectonucleoside triphosphate diphosphohydrolase 5 (E1BPW0; physiological direction left-to-right; by similarity); ENTPD1, Ectonucleoside triphosphate diphosphohydrolase 1 (O18956; physiological direction left-to-right; by similarity)
- Gallus gallus (Chicken): ENTPD5, Ectonucleoside triphosphate diphosphohydrolase 5 (E1C1L6; physiological direction left-to-right; by similarity); ENTPD8, Ectonucleoside triphosphate diphosphohydrolase 8 (O93295; physiological direction left-to-right; by similarity); ENTPD2, Ectonucleoside triphosphate diphosphohydrolase 2 (P79784; physiological direction left-to-right; by similarity)
- Mesocricetus auratus (Golden hamster): ENTPD5, Ectonucleoside triphosphate diphosphohydrolase 5 (Q9QYC8; physiological direction left-to-right; by similarity)
- Sus scrofa (Pig): ENTPD1, Ectonucleoside triphosphate diphosphohydrolase 1 (Q9MYU4; physiological direction left-to-right; by similarity)

Literature: PMID:15576788, PMID:15102851, PMID:11041856
